Reaction: NADH (MNXM10) + 3 H(+) (MNXM1) + 3,4-dihydroxyphthalate (MNXM3474) = Phthalate 3,4-cis-dihydrodiol (MNXM740097) + NAD(+) (MNXM8)
Mass and charge balanced.
Compounds:
- NADH (MNXM10; chebi:57945), C21H27N7O14P2, charge -2, SMILES NC(=O)C1=CN([C@@H]2O[C@H](COP(=O)([O-])OP(=O)([O-])OC[C@H]3O[C@@H](N4C=NC5=C4N=CN=C5N)[C@H](O)[C@@H]3O)[C@@H](O)[C@H]2O)C=CC1
- H(+) (MNXM1; mnx:PROTON), H, charge 1, SMILES [H+]
- 3,4-dihydroxyphthalate (MNXM3474; chebi:58137), C8H4O6, charge -2, SMILES O=C([O-])C1=C(C(=O)[O-])C(O)=C(O)C=C1
- Phthalate 3,4-cis-dihydrodiol (MNXM740097; chebi:81665), C8H8O6, charge 0, SMILES O=C(O)C1=C(C(=O)O)[C@@H](O)[C@@H](O)C=C1
- NAD(+) (MNXM8; chebi:57540), C21H26N7O14P2, charge -1, SMILES NC(=O)C1=CC=C[N+]([C@@H]2O[C@H](COP(=O)([O-])OP(=O)([O-])OC[C@H]3O[C@@H](N4C=NC5=C4N=CN=C5N)[C@H](O)[C@@H]3O)[C@@H](O)[C@H]2O)=C1

The same reaction in each source database:
- KEGG: Phthalate 3,4-cis-dihydrodiol + NAD+ <=> 3,4-Dihydroxyphthalate + NADH + H+
- MetaCyc: phthalate 3,4-cis-dihydrodiol + NAD+ => 3,4-dihydroxyphthalate + NADH + H+
- ModelSEED: NAD + Phthalate 3,4-cis-dihydrodiol = NADH + H+ + 3,4-Dihydroxyphthalate

Names: phthalate 3,4-cis-dihydrodiol dehydrogenase; R09228
EC numbers: 1.3.1; 1.3.1.-
Source identifiers: KEGG R09228, MetaCyc RXN5F9-56, ModelSEED rxn16090
MetaNetX MNXR112665
